MNXR181250: alcohol dehydrogenase [NAD(P)+]

Reaction: H(+) (MNXM1) + NADPH (MNXM738702) + Phellandral (MNXM74856) = NADP(+) (MNXM5) + (2E)-geraniol (MNXM740315)
Mass and charge balanced.
Compounds:
- H(+) (MNXM1; mnx:PROTON), H, charge 1, SMILES [H+]
- NADPH (MNXM738702; chebi:57783), C21H26N7O17P3, charge -4, SMILES NC(=O)C1=CN([C@@H]2O[C@H](COP(=O)([O-])OP(=O)([O-])OC[C@H]3O[C@@H](N4C=NC5=C4N=CN=C5N)[C@H](OP(=O)([O-])[O-])[C@@H]3O)[C@@H](O)[C@H]2O)C=CC1
- Phellandral (MNXM74856; chebi:167401), C10H16O, charge 0, SMILES CC(C)C1CC=C(C=O)CC1
- NADP(+) (MNXM5; chebi:58349), C21H25N7O17P3, charge -3, SMILES NC(=O)C1=CC=C[N+]([C@@H]2O[C@H](COP(=O)([O-])OP(=O)([O-])OC[C@H]3O[C@@H](N4C=NC5=C4N=CN=C5N)[C@H](OP(=O)([O-])[O-])[C@@H]3O)[C@@H](O)[C@H]2O)=C1
- (2E)-geraniol (MNXM740315; chebi:17447), C10H18O, charge 0, SMILES CC(C)=CCC/C(C)=C/CO
EC numbers: 1.1.1.71 (alcohol dehydrogenase [NAD(P)(+)])

The same reaction in each source database:
- ModelSEED rxn35914 (alcohol dehydrogenase [NAD(P)+]; ALCOHOL-DEHYDROGENASE-NADP+-RXN.c.metaexp.CPD-12467_GERANIOL_NADP_NADPH; alcohol dehydrogenase [NAD(P)]; alcohol:NAD(P)+ oxidoreductase; aldehyde reductase (NADPH/NADH); retinal reductase): NADP + Geraniol = NADPH + H+ + 4-isopropylcyclohexenecarbaldehyde
